Published model iRS1563: Histidine metabolism
Organism: Zea mays
19 reactions and 55 genes.
The model file names no subsystems; reactions are grouped by the subsystem or pathway that their identifiers have in BiGG, VMH, KEGG or MetaCyc, so a group may be only a fragment of its pathway.

1. N-Formyl-L-aspartate amidohydrolase
   H2O + N-Formyl-L-aspartate ⇌ L-Aspartate + Formate  (cytoplasm)
   Genes: AC226235.2_FG [AC226235_DOT_2_FG]

2. rxn11597
   NH3 + Hydrogen-donor + Formate + 4-Oxoglutaramate → 3 H2O + Hydrogen-acceptor + 4-Imidazolone-5-propanoate  (cytoplasm)

3. 4,5-Dihydro-4-oxo-5-imidazolepropanoate hydro-lyase
   H+ + 4-Imidazolone-5-propanoate → H2O + Urocanate  (cytoplasm)
   Genes: NP_001169629

4. L-histidine ammonia-lyase (urocanate-forming)
   L-Histidine ⇌ NH3 + Urocanate  (cytoplasm)
   Genes: LOC100502340 [GRMZM2G075470]

5. 1-(5-phospho-D-ribosyl)-ATP:diphosphate phospho-alpha-D-ribosyl-transferase
   ATP + 5-Phospho-alpha-D-ribose 1-diphosphate → Diphosphate + 1-(5-Phospho-D-ribosyl)-ATP  (cytoplasm)
   Genes: LOC100383579 [GRMZM2G142863] or LOC100383579 [GRMZM2G142863]

6. Phosphoribosyl-ATP pyrophosphohydrolase
   H2O + 1-(5-Phospho-D-ribosyl)-ATP → Diphosphate + 2 H+ + Phosphoribosyl-AMP  (cytoplasm)
   Genes: LOC100283562 [GRMZM2G069758]

7. 1-(5-phospho-D-ribosyl)-AMP 1,6-hydrolase
   H2O + Phosphoribosyl-AMP → 5-(5-Phospho-D-ribosylaminoformimino)-1-(5-phosphoribosyl)-  (cytoplasm)
   Genes: LOC100282908 [GRMZM2G064163] or LOC100282908 [GRMZM2G064163]

8. N-(5'-Phospho-D-ribosylformimino)-5-amino-1-", "(5''-phospho-D-ribosyl)-4-imidazolecarboxamide ketol-isomerase
   H+ + 5-(5-Phospho-D-ribosylaminoformimino)-1-(5-phosphoribosyl)- → N-(5'-Phospho-D-1'-ribulosylformimino)-5-amino-1-(5''-phospho-D-  (cytoplasm)

9. S-adenosyl-L-methionine:L-histidine N-methyltransferase
   S-Adenosyl-L-methionine + L-Histidine → S-Adenosyl-L-homocysteine + N(pi)-Methyl-L-histidine  (cytoplasm)
   Genes: LOC100281042 [GRMZM2G118345] or LOC100281042 [GRMZM2G118345] or LOC100281042 [GRMZM2G118345] or LOC100381820 [GRMZM2G170692]

10. L-histidine carboxy-lyase (histamine-forming)
   L-Histidine → CO2 + 1H-Imidazole-4-ethanamine  (cytoplasm)
   Genes: LOC100283382 [GRMZM2G085967] or LOC100280824 [GRMZM2G471357] or LOC100125639 [GRMZM2G025441] or LOC100284887 [GRMZM2G442008] or LOC103633187 [GRMZM2G010640] or LOC103639570 [GRMZM2G063435] or LOC100282124 [GRMZM2G089982] or LOC100282124 [GRMZM2G089982] or LOC100191217 [GRMZM2G095404] or LOC100192761 [GRMZM2G103342] or LOC100282124 [GRMZM2G089982] or LOC100282124 [GRMZM2G089982] or LOC103647239 [GRMZM2G136042] or GRMZM2G115209 or AC205413.4_FG001 [AC205413_DOT_4_FG001] or AC230013.2_FG002 [AC230013_DOT_2_FG002] or LOC103635254 [GRMZM2G023840] or LOC100192603 [GRMZM2G116846] or LOC100192603 [GRMZM2G116846] or LOC100283382 [GRMZM2G085967] or LOC100279575 [GRMZM2G061230] or LOC103638909 [GRMZM2G103169] or LOC107548102 [GRMZM2G410175] or LOC100191905 [GRMZM2G341934] or LOC103635713 [GRMZM2G150134] or LOC100283382 [GRMZM2G085967] or LOC100282284 [GRMZM2G439422] or LOC100192603 [GRMZM2G116846] or LOC100192603 [GRMZM2G116846] or LOC100382459 [GRMZM2G047456] or LOC100192603 [GRMZM2G116846] or LOC103633271 [GRMZM2G116823] or LOC100283382 [GRMZM2G085967] or LOC100273221 [GRMZM2G033985] or LOC100284887 [GRMZM2G442008] or LOC100285899 [GRMZM2G176085] or LOC103639570 [GRMZM2G063435] or LOC103647239 [GRMZM2G136042] or LOC100281950 [GRMZM2G177792] or LOC103628960 [GRMZM2G313184] or LOC100282124 [GRMZM2G089982] or LOC103647239 [GRMZM2G136042] or LOC103647239 [GRMZM2G136042] or AC197758.3_FG004 [AC197758_DOT_3_FG004] or LOC100192603 [GRMZM2G116846] or LOC100192603 [GRMZM2G116846] or AC211164.5_FG004 [AC211164_DOT_5_FG004] or LOC100283382 [GRMZM2G085967] or LOC100216632 [GRMZM2G085198] or LOC100192603 [GRMZM2G116846] or LOC100272764 [GRMZM2G130904] or LOC100216632 [GRMZM2G085198] or LOC103638909 [GRMZM2G103169] or LOC100282284 [GRMZM2G439422] or LOC100384634 [GRMZM2G160327] or LOC100284887 [GRMZM2G442008] or LOC100384634 [GRMZM2G160327] or AC197758.3_FG004 [AC197758_DOT_3_FG004] or AC197758.3_FG004 [AC197758_DOT_3_FG004] or LOC103642084 [GRMZM2G448051] or LOC100280551 [GRMZM2G104109] or LOC103642084 [GRMZM2G448051] or LOC103635254 [GRMZM2G023840] or LOC103647239 [GRMZM2G136042]

11. 1H-Imidazole-4-ethanamine:oxygen oxidoreductase (deaminating) (copper-containing)
   H2O + Oxygen + 1H-Imidazole-4-ethanamine ⇌ NH3 + H2O2 + Imidazole-4-acetaldehyde  (cytoplasm)
   Genes: LOC100280178 [GRMZM2G134251] or LOC103630365 [GRMZM2G121514]

12. Imidazole acetaldehyde:NAD+ oxidoreductase
   H2O + NAD+ + Imidazole-4-acetaldehyde → NADH + 2 H+ + Imidazole-4-acetate  (cytoplasm)
   Genes: LOC100383275 [GRMZM2G057475]

13. 1H-Imidazole-4-ethanamine:oxygen oxidoreductase (deaminating) (copper-containing)
   H2O + Oxygen + 1H-Imidazole-4-ethanamine ⇌ NH3 + H2O2 + Imidazole-4-acetaldehyde  (plastid)
   Genes: LOC100384368 [GRMZM2G050984]

14. L-Histidinol-phosphate phosphohydrolase
   H2O + L-Histidinol phosphate → Orthophosphate + L-Histidinol  (cytoplasm)
   Genes: LOC103651512 [GRMZM2G061990] and LOC103636016 [GRMZM2G700683] and LOC100193467 [GRMZM2G029573]

15. L-Histidinol:NAD+ oxidoreductase
   NAD+ + L-Histidinol → NADH + H+ + L-Histidinal  (cytoplasm)
   Genes: LOC100382402 [GRMZM2G434500] or LOC100285510 [GRMZM2G033630]

16. 5-Amino-2-oxopentanoate:2-oxoglutarate aminotransferase
   2-Oxoglutarate + L-Histidinol phosphate ⇌ L-Glutamate + 2 H+ + 3-(Imidazol-4-yl)-2-oxopropyl phosphate  (cytoplasm)
   Genes: LOC541700 [GRMZM2G127798] and LOC541699 [GRMZM2G145715] and LOC541700 [GRMZM2G127798]

17. Imidazole-glycerol-3-phosphate synthase
   L-Glutamate + D-erythro-1-(Imidazol-4-yl)glycerol 3-phosphate + 1-(5'-Phosphoribosyl)-5-amino-4-imidazolecarboxamide → L-Glutamine + N-(5'-Phospho-D-1'-ribulosylformimino)-5-amino-1-(5''-phospho-D-  (cytoplasm)
   Genes: GRMZM2G062029 or (GRMZM2G062029 and GRMZM2G062029)

18. D-erythro-1-(Imidazol-4-yl)glycerol 3-phosphate hydro-lyase
   D-erythro-1-(Imidazol-4-yl)glycerol 3-phosphate → H2O + 3-(Imidazol-4-yl)-2-oxopropyl phosphate  (cytoplasm)
   Genes: LOC100279513 [GRMZM2G033208]

19. rxn00201
   NH3 + 2-Oxoglutarate + 3 H+ → H2O + 4-Oxoglutaramate  (cytoplasm)